Pathway: gluconeogenesis
Organism: Aster yellows witches'-broom phytoplasma (strain AYWB)

Class: Carbohydrate biosynthesis

Member: Glucose-6-phosphate isomerase, gene pgi (AYWB_438), UniProt Q2NJ38, EC 5.3.1.9
  alpha-D-glucose 6-phosphate = beta-D-fructose 6-phosphate [RHEA:11816]
  Location: Cytoplasm
  Evidence for the pathway: by sequence model
Member: Triosephosphate isomerase, gene tpiA (AYWB_549), UniProt Q2NIS7, EC 5.3.1.1
  D-glyceraldehyde 3-phosphate = dihydroxyacetone phosphate [RHEA:18585]
  Location: Cytoplasm
  Evidence for the pathway: by sequence model
